Reaction catalysed:
- (+)-pinoresinol + 2 oxidized [azurin] + H2O = (+)-6-hydroxypinoresinol + 2 reduced [azurin] + 2 H(+)
Rhea reactions: (+)-pinoresinol + 2 oxidized [azurin] + H2O = (+)-6-hydroxypinoresinol + 2 reduced [azurin] + 2 H(+) (RHEA:65028)

This is EC 1.17.9.2, (+)-pinoresinol hydroxylase.
Other names: pinoresinol alpha-hydroxylase
Class: Oxidoreductases (EC 1.-.-.-) > Acting on CH or CH2 groups (EC 1.17.-.-) > With a copper protein as acceptor (EC 1.17.9.-)
Comments:
- Contains FAD.
- This enzyme, characterized from the bacterium Pseudomonas sp SG-MS2, catalyzes the incorporation of an oxygen atom originating from a water molecule into position C-6 of the lignan (+)-pinoresinol.
- The enzyme consists of a flavoprotein subunit and a c-type cytochrome subunit.
- Electrons that originate in the substrate are transferred via the FAD cofactor and the cytochrome subunit to the blue-copper protein azurin.
